# Orexin receptor type 2

Organism: Homo sapiens
Source: CORUM
Cell line: CHO cells
Purification: bioluminescence resonance energy transfer
Reference: PMID 24530395

Subunits (1):
- HCRTR2 (hypocretin receptor 2): Orexin receptor type 2; 2 copies

Synonyms: HCRTR2 homodimer
Functions: G protein-coupled receptor signaling pathway; orexin receptor activity
Drugs: Suvorexant is a dual orexin receptor antagonist for insomnia treatment. Suvorexant is highly selective for blocking the neuropeptides orexin A and orexin B through reversibly binding to type 1 (OX1R) and type 2 (OX1R) orexin receptors, respectively, resulting in the suppression of wakefulness (PMID: 36726477). Lemborexant (LEM) is a dual orexin receptor antagonist approved for the treatment of insomnia in adults. As a surmountable competitive antagonist, LEM blocks the binding of the orexin-A and orexin-B neuropeptides to their targets, orexin receptor type 1 (OX1R) and orexin receptor type 2 (OX2R). This action reversibly blocks the wake-promoting effects of orexin, thereby reducing wake and promoting sleepiness and sleep (PMID: 36749354).
